MNXR144648: glycerol 3-phosphate acyltransferase (glycerol 3-phosphate), yeast-specific

Reaction: 2 decanoyl-CoA (MNXM1092836) + 6 dodecanoyl-CoA (MNXM1092909) + 10 tetradecanoyl-CoA (MNXM1104283) + 5 octadecanoyl-CoA (MNXM1104352) + 27 hexadecanoyl-CoA (MNXM1106160) + 24 (9Z)-octadecenoyl-CoA (MNXM1364155) + 17 hexadecenoyl-CoA (MNXM56353) + 100 sn-glycerol 3-phosphate (MNXM66) + 9 Octadecynoyl-CoA (MNXM90369) = 100 CoA (MNXM727276) + 1-Acyl-sn-glycerol 3-phosphate (MNXM728511)
Not balanced or not checked.
Compounds:
- decanoyl-CoA (MNXM1092836; chebi:61430), C31H50N7O17P3S, charge -4, SMILES CCCCCCCCCC(=O)SCCNC(=O)CCNC(=O)[C@H](O)C(C)(C)COP(=O)([O-])OP(=O)([O-])OC[C@H]1O[C@@H](N2C=NC3=C2N=CN=C3N)[C@H](O)[C@@H]1OP(=O)([O-])[O-]
- dodecanoyl-CoA (MNXM1092909; chebi:57375), C33H54N7O17P3S, charge -4, SMILES CCCCCCCCCCCC(=O)SCCNC(=O)CCNC(=O)[C@H](O)C(C)(C)COP(=O)([O-])OP(=O)([O-])OC[C@H]1O[C@@H](N2C=NC3=C2N=CN=C3N)[C@H](O)[C@@H]1OP(=O)([O-])[O-]
- tetradecanoyl-CoA (MNXM1104283; chebi:57385), C35H58N7O17P3S, charge -4, SMILES CCCCCCCCCCCCCC(=O)SCCNC(=O)CCNC(=O)[C@H](O)C(C)(C)COP(=O)([O-])OP(=O)([O-])OC[C@H]1O[C@@H](N2C=NC3=C2N=CN=C3N)[C@H](O)[C@@H]1OP(=O)([O-])[O-]
- octadecanoyl-CoA (MNXM1104352; chebi:57394), C39H66N7O17P3S, charge -4, SMILES CCCCCCCCCCCCCCCCCC(=O)SCCNC(=O)CCNC(=O)[C@H](O)C(C)(C)COP(=O)([O-])OP(=O)([O-])OC[C@H]1O[C@@H](N2C=NC3=C2N=CN=C3N)[C@H](O)[C@@H]1OP(=O)([O-])[O-]
- hexadecanoyl-CoA (MNXM1106160; chebi:57379), C37H62N7O17P3S, charge -4, SMILES CCCCCCCCCCCCCCCC(=O)SCCNC(=O)CCNC(=O)[C@H](O)C(C)(C)COP(=O)([O-])OP(=O)([O-])OC[C@H]1O[C@@H](N2C=NC3=C2N=CN=C3N)[C@H](O)[C@@H]1OP(=O)([O-])[O-]
- (9Z)-octadecenoyl-CoA (MNXM1364155; chebi:57387), C39H64N7O17P3S, charge -4, SMILES CCCCCCCC/C=C\CCCCCCCC(=O)SCCNC(=O)CCNC(=O)[C@H](O)C(C)(C)COP(=O)([O-])OP(=O)([O-])OC[C@H]1O[C@@H](N2C=NC3=C2N=CN=C3N)[C@H](O)[C@@H]1OP(=O)([O-])[O-]
- hexadecenoyl-CoA (MNXM56353; chebi:24549)
- sn-glycerol 3-phosphate (MNXM66; chebi:57597), C3H7O6P, charge -2, SMILES O=P([O-])([O-])OC[C@H](O)CO
- Octadecynoyl-CoA (MNXM90369; seedM:cpd15272)
- CoA (MNXM727276; chebi:57287), C21H32N7O16P3S, charge -4, SMILES CC(C)(COP(=O)([O-])OP(=O)([O-])OC[C@H]1O[C@@H](N2C=NC3=C2N=CN=C3N)[C@H](O)[C@@H]1OP(=O)([O-])[O-])[C@@H](O)C(=O)NCCC(=O)NCCS
- 1-Acyl-sn-glycerol 3-phosphate (MNXM728511; seedM:cpd00517), C4H6O7P*, charge -2, SMILES [*]C(=O)OC[C@@H](O)COP(=O)([O-])[O-]

The same reaction in each source database:
- ModelSEED rxn09548 (glycerol 3-phosphate acyltransferase (glycerol 3-phosphate), yeast-specific; GAT1_SC): Glycerol-3-phosphate + 0.27 Palmitoyl-CoA + 0.05 strcoa + 0.06 Lauroyl-CoA + 0.1 Myristoyl-CoA + 0.02 Decanoyl-CoA + 0.17 Hexadecenoyl-CoA + 0.09 Octadecynoyl-CoA + 0.24 Octadecenoyl-CoA = CoA + 0.01 1-Acyl-sn-glycerol 3-phosphate
